4-hydroxy-2-nonenal (part 2 of 2)
Mus musculus, Comparative Toxicogenomics Database, MeSH C027576

- [[ochratoxin A results in increased detection of oxidative stress] which results in increased lipid oxidation] which results in increased abundance of 4-hydroxy-2-nonenal, in Kidney (PMID 38546835)
- [[ochratoxin A results in increased detection of oxidative stress] which results in increased lipid oxidation] which results in increased abundance of 4-hydroxy-2-nonenal, in Liver (PMID 38546835)
- [Particulate Matter results in increased detection of oxidative stress] which results in increased abundance of 4-hydroxy-2-nonenal, in Lung (PMID 34147136)
- SIRT1 protein affects the reaction [[Doxorubicin results in increased detection of oxidative stress] which results in increased abundance of 4-hydroxy-2-nonenal], in Heart (PMID 37030624)
- [triptolide results in increased detection of oxidative stress] which results in increased abundance of 4-hydroxy-2-nonenal, in Spermatocytes (PMID 38960301)
- [Valproic Acid results in increased detection of oxidative stress] which results in increased abundance of 4-hydroxy-2-nonenal, in Liver (PMID 39147356)
- sulforaphane inhibits the reaction [[[Trichloroethylene results in increased abundance of 4-hydroxy-2-nonenal] which results in increased protein modification process] which results in increased immunoglobulin mediated immune response], in Serum (PMID 33007382)
- sulforaphane inhibits the reaction [[[[Trichloroethylene results in increased abundance of 4-hydroxy-2-nonenal] which results in increased protein modification process] which results in increased immunoglobulin mediated immune response] which results in increased abundance of Antigen-Antibody Complex], in Serum (PMID 33007382)
- [[Trichloroethylene results in increased abundance of 4-hydroxy-2-nonenal] which results in increased protein modification process] which results in increased immunoglobulin mediated immune response, in Serum (PMID 33007382)
- [[[Trichloroethylene results in increased abundance of 4-hydroxy-2-nonenal] which results in increased protein modification process] which results in increased immunoglobulin mediated immune response] which results in increased abundance of Antigen-Antibody Complex, in Serum (PMID 33007382)
- 2-chloro-5-nitrobenzanilide inhibits the reaction [[LEPR protein affects lipid catabolic process] which affects the abundance of 4-hydroxy-2-nonenal], in Testis (PMID 35472412)
- 5-aminoisoquinolinone inhibits the reaction [[Ethanol results in increased lipid catabolic process] which results in increased abundance of 4-hydroxy-2-nonenal], in Liver (PMID 27984176)
- 6-hydroxy-2,5,7,8-tetramethylchroman-2-carboxylic acid inhibits the reaction [[anandamide affects lipid catabolic process] which results in increased abundance of 4-hydroxy-2-nonenal metabolite], in Keratinocytes, Cell Line, Tumor (PMID 26513129)
- Acetylcysteine inhibits the reaction [[[Air Pollutants results in increased abundance of Particulate Matter] which results in increased lipid catabolic process] which results in increased abundance of 4-hydroxy-2-nonenal], in Lung (PMID 29753072)
- Acetylcysteine inhibits the reaction [PRKAA2 protein affects the reaction [[[Air Pollutants results in increased abundance of Particulate Matter] which results in increased lipid catabolic process] which results in increased abundance of 4-hydroxy-2-nonenal]], in Lung (PMID 29753072)
- Acetylcysteine inhibits the reaction [[Valproic Acid affects lipid catabolic process] which results in increased abundance of 4-hydroxy-2-nonenal], in Liver (PMID 33007364)
- [[Air Pollutants results in increased abundance of Particulate Matter] which results in increased lipid catabolic process] which results in increased abundance of 4-hydroxy-2-nonenal, in Lung (PMID 29753072)
- [[Air Pollutants results in increased abundance of Particulate Matter] which results in increased lipid catabolic process] which results in increased abundance of 4-hydroxy-2-nonenal, in Heart (PMID 29753072)
- allyl sulfide inhibits the reaction [[Valproic Acid affects lipid catabolic process] which results in increased abundance of 4-hydroxy-2-nonenal], in Liver (PMID 33007364)
- [anandamide affects lipid catabolic process] which results in increased abundance of 4-hydroxy-2-nonenal metabolite, in Keratinocytes, Cell Line, Tumor (PMID 26513129)
- aucubin inhibits the reaction [[Cisplatin affects lipid catabolic process] which results in increased abundance of 4-hydroxy-2-nonenal], in Kidney (PMID 32504734)
- [[Cadmium Chloride results in increased abundance of Cadmium] which affects lipid catabolic process] which results in increased abundance of 4-hydroxy-2-nonenal, in Kidney (PMID 33398418)
- [[CAT protein affects the susceptibility to Acetaminophen] which affects lipid catabolic process] which affects the abundance of 4-hydroxy-2-nonenal, in Liver (PMID 34390818)
- [Cisplatin affects lipid catabolic process] which results in increased abundance of 4-hydroxy-2-nonenal, in Kidney (PMID 32504734)
- [Cisplatin affects lipid catabolic process] which results in increased abundance of 4-hydroxy-2-nonenal, in Organ of Corti (PMID 34302894)
- [Cisplatin results in increased lipid catabolic process] which results in increased abundance of 4-hydroxy-2-nonenal, in Kidney (PMID 31306688)
- [Dextroamphetamine results in increased lipid catabolic process] which results in increased abundance of 4-hydroxy-2-nonenal, in Prefrontal Cortex, Mitochondria (PMID 31760073)
- [Dextroamphetamine results in increased lipid catabolic process] which results in increased abundance of 4-hydroxy-2-nonenal, in Prefrontal Cortex, Cytosol (PMID 31760073)
- [Dextromethorphan affects lipid catabolic process] which results in increased abundance of 4-hydroxy-2-nonenal, in Prefrontal Cortex (PMID 34740715)
- Dichloroacetic Acid inhibits the reaction [[Formaldehyde affects lipid catabolic process] which results in increased abundance of 4-hydroxy-2-nonenal], in Hippocampus, Cell Line (PMID 33259821)
- EPHX1 protein affects the reaction [[Methamphetamine results in increased lipid catabolic process] which results in increased abundance of 4-hydroxy-2-nonenal], in Corpus Striatum (PMID 31422080)
- [Ethanol results in increased lipid catabolic process] which results in increased abundance of 4-hydroxy-2-nonenal, in Liver (PMID 27984176)
- [Formaldehyde affects lipid catabolic process] which results in increased abundance of 4-hydroxy-2-nonenal, in Hippocampus, Cell Line (PMID 33259821)
- Glyburide inhibits the reaction [[[Maneb co-treated with Paraquat] affects lipid catabolic process] which results in increased abundance of 4-hydroxy-2-nonenal], in Mesencephalon (PMID 34052309)
- Glyburide inhibits the reaction [[[Paraquat co-treated with Maneb] affects lipid catabolic process] which results in increased abundance of 4-hydroxy-2-nonenal], in Brain Stem (PMID 32375810)
- IDO1 protein affects the reaction [[Dextroamphetamine results in increased lipid catabolic process] which results in increased abundance of 4-hydroxy-2-nonenal], in Prefrontal Cortex, Mitochondria (PMID 31760073)
- IDO1 protein affects the reaction [[Dextroamphetamine results in increased lipid catabolic process] which results in increased abundance of 4-hydroxy-2-nonenal], in Prefrontal Cortex, Cytosol (PMID 31760073)
- [LEPR protein affects lipid catabolic process] which affects the abundance of 4-hydroxy-2-nonenal, in Testis (PMID 35472412)
- [Lithium Chloride results in increased abundance of Lithium] inhibits the reaction [[Dextroamphetamine results in increased lipid catabolic process] which results in increased abundance of 4-hydroxy-2-nonenal], in Prefrontal Cortex, Mitochondria (PMID 31760073)
- [Lithium Chloride results in increased abundance of Lithium] inhibits the reaction [[Dextroamphetamine results in increased lipid catabolic process] which results in increased abundance of 4-hydroxy-2-nonenal], in Prefrontal Cortex, Cytosol (PMID 31760073)
- [[Maneb co-treated with Paraquat] affects lipid catabolic process] which results in increased abundance of 4-hydroxy-2-nonenal, in Mesencephalon (PMID 34052309)
- [Methamphetamine results in increased lipid catabolic process] which results in increased abundance of 4-hydroxy-2-nonenal, in Corpus Striatum (PMID 31422080)
- NFE2L2 protein affects the reaction [[[Cadmium Chloride results in increased abundance of Cadmium] which affects lipid catabolic process] which results in increased abundance of 4-hydroxy-2-nonenal], in Kidney (PMID 33398418)
- N-(oxo-5,6-dihydrophenanthridin-2-yl)-N,N-dimethylacetamide hydrochloride inhibits the reaction [[Ethanol results in increased lipid catabolic process] which results in increased abundance of 4-hydroxy-2-nonenal], in Liver (PMID 27984176)
- Oleanolic Acid inhibits the reaction [[Cisplatin results in increased lipid catabolic process] which results in increased abundance of 4-hydroxy-2-nonenal], in Kidney (PMID 31306688)
- [[Paraquat co-treated with Maneb] affects lipid catabolic process] which results in increased abundance of 4-hydroxy-2-nonenal, in Brain Stem (PMID 32375810)
- [[Paraquat co-treated with Maneb] affects lipid catabolic process] which results in increased abundance of 4-hydroxy-2-nonenal, in Mesencephalon (PMID 29568078)
- PARP1 protein affects the reaction [[Ethanol results in increased lipid catabolic process] which results in increased abundance of 4-hydroxy-2-nonenal], in Liver (PMID 27984176)
- [phenylhydrazine results in increased lipid catabolic process] which results in increased abundance of 4-hydroxy-2-nonenal, in Liver (PMID 31323261)
- Pioglitazone inhibits the reaction [[LEPR protein affects lipid catabolic process] which affects the abundance of 4-hydroxy-2-nonenal], in Testis (PMID 35472412)
- PRKAA2 protein affects the reaction [[[Air Pollutants results in increased abundance of Particulate Matter] which results in increased lipid catabolic process] which results in increased abundance of 4-hydroxy-2-nonenal], in Lung (PMID 29753072)
- PRKAA2 protein affects the reaction [[[Air Pollutants results in increased abundance of Particulate Matter] which results in increased lipid catabolic process] which results in increased abundance of 4-hydroxy-2-nonenal], in Heart (PMID 29753072)
- PRKCD protein affects the reaction [[Dextromethorphan affects lipid catabolic process] which results in increased abundance of 4-hydroxy-2-nonenal], in Prefrontal Cortex (PMID 34740715)
- PRKCD protein affects the reaction [[Methamphetamine results in increased lipid catabolic process] which results in increased abundance of 4-hydroxy-2-nonenal], in Corpus Striatum (PMID 31422080)
- rostafuroxin inhibits the reaction [[Dextromethorphan affects lipid catabolic process] which results in increased abundance of 4-hydroxy-2-nonenal], in Prefrontal Cortex (PMID 34740715)
- rottlerin inhibits the reaction [[Dextromethorphan affects lipid catabolic process] which results in increased abundance of 4-hydroxy-2-nonenal], in Prefrontal Cortex (PMID 34740715)
- SESN2 protein inhibits the reaction [[phenylhydrazine results in increased lipid catabolic process] which results in increased abundance of 4-hydroxy-2-nonenal], in Liver (PMID 31323261)
- [Sodium Glutamate results in increased lipid catabolic process] which results in increased abundance of 4-hydroxy-2-nonenal, in Liver (PMID 21549692)
- Taurine inhibits the reaction [[[Paraquat co-treated with Maneb] affects lipid catabolic process] which results in increased abundance of 4-hydroxy-2-nonenal], in Mesencephalon (PMID 29568078)
- traxoprodil mesylate inhibits the reaction [[Dextromethorphan affects lipid catabolic process] which results in increased abundance of 4-hydroxy-2-nonenal], in Prefrontal Cortex (PMID 34740715)
- [Valproic Acid affects lipid catabolic process] which results in increased abundance of 4-hydroxy-2-nonenal, in Liver (PMID 33007364)
- Valproic Acid inhibits the reaction [[Dextroamphetamine results in increased lipid catabolic process] which results in increased abundance of 4-hydroxy-2-nonenal], in Prefrontal Cortex, Mitochondria (PMID 31760073)
- Valproic Acid inhibits the reaction [[Dextroamphetamine results in increased lipid catabolic process] which results in increased abundance of 4-hydroxy-2-nonenal], in Prefrontal Cortex, Cytosol (PMID 31760073)
- 3-(2,4-dichloro-5-methoxyphenyl)-2-sulfanyl-4(3H)-quinazolinone inhibits the reaction [[[Caffeine results in decreased response to UV] which results in decreased lipid oxidation] which results in decreased abundance of 4-hydroxy-2-nonenal], in Skin (PMID 30555576)
- 3-((3,5-bis(trifluoromethyl)phenyl)methyloxy)-2-phenylpiperidine inhibits the reaction [norbinaltorphimine inhibits the reaction [ginsenoside Re inhibits the reaction [PDYN gene mutant form promotes the reaction [[Methamphetamine results in increased lipid oxidation] which results in increased abundance of 4-hydroxy-2-nonenal]]]], in Corpus Striatum (PMID 29467000)
- 3-((3,5-bis(trifluoromethyl)phenyl)methyloxy)-2-phenylpiperidine inhibits the reaction [PDYN gene mutant form promotes the reaction [[Methamphetamine results in increased lipid oxidation] which results in increased abundance of 4-hydroxy-2-nonenal]], in Corpus Striatum (PMID 29467000)
- 3-methyladenine inhibits the reaction [[[Caffeine results in decreased response to UV] which results in decreased lipid oxidation] which results in decreased abundance of 4-hydroxy-2-nonenal], in Skin (PMID 30555576)
- 4-phenylbutyric acid inhibits the reaction [[Tunicamycin results in increased lipid oxidation] which results in increased abundance of 4-hydroxy-2-nonenal], in Liver (PMID 32407927)
- [AGT protein modified form results in increased lipid oxidation] which results in increased abundance of 4-hydroxy-2-nonenal, in Heart (PMID 29353218)
- [[Caffeine results in decreased response to UV] which results in decreased lipid oxidation] which results in decreased abundance of 4-hydroxy-2-nonenal, in Skin (PMID 30555576)
- capmatinib inhibits the reaction [[Diethylnitrosamine results in increased lipid oxidation] which results in increased abundance of 4-hydroxy-2-nonenal], in Liver (PMID 27553677)
- [Carbon Tetrachloride results in increased lipid oxidation] which results in increased abundance of 4-hydroxy-2-nonenal, in Liver (PMID 25471833, 26102008, 27318789)
- [Cisplatin results in increased lipid oxidation] which results in increased abundance of 4-hydroxy-2-nonenal, in Ovary (PMID 38056807)
- [cyanoginosin LR results in increased lipid oxidation] which results in increased abundance of 4-hydroxy-2-nonenal, in Hippocampus (PMID 30076769)
- [[Dietary Fats co-treated with Dietary Sucrose] results in increased lipid oxidation] which results in increased abundance of 4-hydroxy-2-nonenal, in Liver (PMID 31273855)
- [Dietary Fats results in increased lipid oxidation] which results in increased abundance of 4-hydroxy-2-nonenal, in Kidney (PMID 26655953)
- [Diethylnitrosamine results in increased lipid oxidation] which results in increased abundance of 4-hydroxy-2-nonenal, in Liver (PMID 27553677)
- [Doxorubicin results in increased lipid oxidation] which results in increased abundance of 4-hydroxy-2-nonenal, in Myocardium (PMID 34648132)
- [[erastin results in increased susceptibility to Doxorubicin] which results in increased lipid oxidation] which results in increased abundance of 4-hydroxy-2-nonenal, in Myocardium (PMID 34648132)
- EUK-134 inhibits the reaction [[linsidomine results in increased lipid oxidation] which results in increased abundance of 4-hydroxy-2-nonenal], in RAW 264.7 Cells (PMID 29175419)
- ferrostatin-1 inhibits the reaction [[Cisplatin results in increased lipid oxidation] which results in increased abundance of 4-hydroxy-2-nonenal], in Ovary (PMID 38056807)
- ginsenoside Re inhibits the reaction [[Methamphetamine results in increased lipid oxidation] which results in increased abundance of 4-hydroxy-2-nonenal], in Corpus Striatum (PMID 29467000)
- ginsenoside Re inhibits the reaction [PDYN gene mutant form promotes the reaction [[Methamphetamine results in increased lipid oxidation] which results in increased abundance of 4-hydroxy-2-nonenal]], in Corpus Striatum (PMID 29467000)
- [ginsenoside Re results in decreased lipid oxidation] which results in decreased abundance of 4-hydroxy-2-nonenal, in Hippocampus (PMID 36682417)
- [Iron-Dextran Complex results in increased lipid oxidation] which results in increased abundance of 4-hydroxy-2-nonenal, in Ovary (PMID 38056807)
- [linsidomine results in increased lipid oxidation] which results in increased abundance of 4-hydroxy-2-nonenal, in RAW 264.7 Cells (PMID 29175419)
- [lipopolysaccharide, E coli O55-B5 results in increased lipid oxidation] which results in increased abundance of 4-hydroxy-2-nonenal, in Uterus (PMID 37734199)
- [Lithocholic Acid results in increased lipid oxidation] which results in increased abundance of 4-hydroxy-2-nonenal, in Liver (PMID 29794447)
- Luteolin inhibits the reaction [[Tunicamycin results in increased lipid oxidation] which results in increased abundance of 4-hydroxy-2-nonenal], in Liver (PMID 32407927)
- [manganese chloride results in increased lipid oxidation] which results in increased abundance of 4-hydroxy-2-nonenal, in Substantia Nigra (PMID 28595911)
- [manganese chloride results in increased lipid oxidation] which results in increased abundance of 4-hydroxy-2-nonenal, in Corpus Striatum (PMID 28595911)
- [Mechlorethamine results in increased lipid oxidation] which results in increased abundance of 4-hydroxy-2-nonenal, in Skin (PMID 25891025)
- [Methamphetamine results in increased lipid oxidation] which results in increased abundance of 4-hydroxy-2-nonenal, in Corpus Striatum (PMID 29467000)
- norbinaltorphimine inhibits the reaction [ginsenoside Re inhibits the reaction [PDYN gene mutant form promotes the reaction [[Methamphetamine results in increased lipid oxidation] which results in increased abundance of 4-hydroxy-2-nonenal]]], in Corpus Striatum (PMID 29467000)
- N-(oxo-5,6-dihydrophenanthridin-2-yl)-N,N-dimethylacetamide hydrochloride inhibits the reaction [[Carbon Tetrachloride results in increased lipid oxidation] which results in increased abundance of 4-hydroxy-2-nonenal], in Liver (PMID 27318789)
- N-(oxo-5,6-dihydrophenanthridin-2-yl)-N,N-dimethylacetamide hydrochloride inhibits the reaction [[[Dietary Fats co-treated with Dietary Sucrose] results in increased lipid oxidation] which results in increased abundance of 4-hydroxy-2-nonenal], in Liver (PMID 31273855)
- nuciferine inhibits the reaction [[lipopolysaccharide, E coli O55-B5 results in increased lipid oxidation] which results in increased abundance of 4-hydroxy-2-nonenal], in Uterus (PMID 37734199)
- obeticholic acid inhibits the reaction [[Dietary Fats results in increased lipid oxidation] which results in increased abundance of 4-hydroxy-2-nonenal], in Kidney (PMID 26655953)
- [ochratoxin A results in increased lipid oxidation] which results in increased abundance of 4-hydroxy-2-nonenal, in Kidney (PMID 39053875)
- [Paraquat results in increased lipid oxidation] which results in increased abundance of 4-hydroxy-2-nonenal, in Brain (PMID 27111068)
- [Paraquat results in increased lipid oxidation] which results in increased abundance of 4-hydroxy-2-nonenal, in Substantia Nigra (PMID 28215578)
- PDYN gene mutant form promotes the reaction [[Methamphetamine results in increased lipid oxidation] which results in increased abundance of 4-hydroxy-2-nonenal], in Corpus Striatum (PMID 29467000)
- [phenylhydrazine results in increased lipid oxidation] which results in increased abundance of 4-hydroxy-2-nonenal, in Liver (PMID 30626086)
- Plant Extracts inhibits the reaction [[phenylhydrazine results in increased lipid oxidation] which results in increased abundance of 4-hydroxy-2-nonenal], in Liver (PMID 30626086)
- puag-haad inhibits the reaction [[Carbon Tetrachloride results in increased lipid oxidation] which results in increased abundance of 4-hydroxy-2-nonenal], in Liver (PMID 26102008)
- puerarin inhibits the reaction [[Carbon Tetrachloride results in increased lipid oxidation] which results in increased abundance of 4-hydroxy-2-nonenal], in Liver (PMID 27318789)
- puerarin inhibits the reaction [[[Dietary Fats co-treated with Dietary Sucrose] results in increased lipid oxidation] which results in increased abundance of 4-hydroxy-2-nonenal], in Liver (PMID 31273855)
- Quercetin inhibits the reaction [[Carbon Tetrachloride results in increased lipid oxidation] which results in increased abundance of 4-hydroxy-2-nonenal], in Liver (PMID 25471833)
- Quercetin inhibits the reaction [[ochratoxin A results in increased lipid oxidation] which results in increased abundance of 4-hydroxy-2-nonenal], in Kidney (PMID 39053875)
- Rosiglitazone inhibits the reaction [[Cisplatin results in increased lipid oxidation] which results in increased abundance of 4-hydroxy-2-nonenal], in Ovary (PMID 38056807)
- [Rotenone results in increased lipid oxidation] which results in increased abundance of 4-hydroxy-2-nonenal, in Liver (PMID 32937126)
- sulforaphane inhibits the reaction [[AGT protein modified form results in increased lipid oxidation] which results in increased abundance of 4-hydroxy-2-nonenal], in Heart (PMID 29353218)
- [Tunicamycin results in increased lipid oxidation] which results in increased abundance of 4-hydroxy-2-nonenal, in Liver (PMID 32407927)
- Vardenafil Dihydrochloride inhibits the reaction [[Lithocholic Acid results in increased lipid oxidation] which results in increased abundance of 4-hydroxy-2-nonenal], in Liver (PMID 29794447)
- [Methylmercury Compounds results in increased membrane lipid catabolic process] which results in increased secretion of and results in increased abundance of 4-hydroxy-2-nonenal, in 3T3-L1 Cells (PMID 31195622)
- [Particulate Matter results in increased membrane lipid catabolic process] which results in increased abundance of 4-hydroxy-2-nonenal, in Ovarian Follicle (PMID 36243239)
- theaflavin-3,3'-digallate inhibits the reaction [[Methylmercury Compounds results in increased membrane lipid catabolic process] which results in increased secretion of and results in increased abundance of 4-hydroxy-2-nonenal], in 3T3-L1 Cells (PMID 31195622)
- 4-hydroxy-2-nonenal affects positive regulation of ERK1 and ERK2 cascade, in Keratinocytes (PMID 24423726)
- 4-hydroxy-2-nonenal affects positive regulation of JNK cascade, in Keratinocytes (PMID 24423726)
- 4-hydroxy-2-nonenal affects positive regulation of JUN kinase activity, in Keratinocytes (PMID 24423726)
- 4-hydroxy-2-nonenal affects positive regulation of p38MAPK cascade, in Keratinocytes (PMID 24423726)
- 4-hydroxy-2-nonenal affects positive regulation of phosphatidylinositol 3-kinase signaling, in Keratinocytes (PMID 24423726)
- NFE2L2 protein affects the reaction [4-hydroxy-2-nonenal affects positive regulation of signal transduction], in Keratinocytes (PMID 24423726)
- 4-hydroxy-2-nonenal affects protein import into nucleus, in Embryo, Mammalian, Fibroblasts (PMID 35550146)
- [4-hydroxy-2-nonenal affects protein import into nucleus] which results in increased import of TFEB protein, in Embryo, Mammalian, Fibroblasts (PMID 35550146)
- 4-hydroxy-2-nonenal results in increased protein modification process, in Liver, Hepatocytes (PMID 34401974)
- Acetaminophen promotes the reaction [4-hydroxy-2-nonenal results in increased protein modification process], in Liver, Hepatocytes (PMID 34401974)
- [Diethylhexyl Phthalate affects protein modification process] which results in increased abundance of 4-hydroxy-2-nonenal, in Testis (PMID 39360521)
- [Membrane Transport Modulators affects response to paracetamol] inhibits the reaction [4-hydroxy-2-nonenal results in increased protein modification process], in Liver, Hepatocytes (PMID 34401974)
- Membrane Transport Modulators inhibits the reaction [Acetaminophen promotes the reaction [4-hydroxy-2-nonenal results in increased protein modification process]], in Liver, Hepatocytes (PMID 34401974)
- [mono-(2-ethylhexyl)phthalate affects protein modification process] which results in increased abundance of 4-hydroxy-2-nonenal, in Sertoli Cells, Cell Line, Transformed (PMID 39360521)
- selenomethylselenocysteine inhibits the reaction [[Diethylhexyl Phthalate affects protein modification process] which results in increased abundance of 4-hydroxy-2-nonenal], in Testis (PMID 39360521)
- selenomethylselenocysteine inhibits the reaction [[mono-(2-ethylhexyl)phthalate affects protein modification process] which results in increased abundance of 4-hydroxy-2-nonenal], in Sertoli Cells, Cell Line, Transformed (PMID 39360521)
- sulforaphane inhibits the reaction [[Trichloroethylene results in increased abundance of 4-hydroxy-2-nonenal] which results in increased protein modification process], in Serum (PMID 33007382)
- [Trichloroethylene results in increased abundance of 4-hydroxy-2-nonenal] which results in increased protein modification process, in Serum (PMID 33007382)
- 4-hydroxy-2-nonenal affects response to oxidative stress, in Keratinocytes (PMID 24423726)
